Pathway figure: Autism-Associated Gene Expression in Peripheral Leucocytes Commonly Observed between Subjects with Autism and Healthy Women Having Autistic Children
Paper: Autism-Associated Gene Expression in Peripheral Leucocytes Commonly Observed between Subjects with Autism and Healthy Women Having Autistic Children. Yuki Kuwano, et al. PLoS One. 2011;6(9):e24723. PMC3174190, F2
Automatic matches of the figure's words to Homo sapiens gene names (unchecked): RPS17, MAGEA4, TP53, DGKA, RPL3, EEF1E1, CNBP, SUB1, KLRC3, MAGOH, SART3, RPL41

Caption: The top scored network using the 57 genes identified as differentially expressed genes for the asdMO group (> 2-fold vs. ctrlMO) is “cancer, RNA post-transcriptional modification, reproductive system disease”, with 14 focus molecules and a score of 27. The color intensity indicates the genes up-regulated or down-regulated in asdMO are shown in red or green, respectively. The mean of log2 expression values compared with the ctrlMO group are described as logarithm scale.
